Organism: Shigella boydii serotype 4 (strain Sb227)

Sub-pathway: chorismate from D-erythrose 4-phosphate and phosphoenolpyruvate
Step 2 of 7: 3-dehydroquinate synthase, gene aroB (SBO_3376), UniProt Q31VP5, EC 4.2.3.4
  7-phospho-2-dehydro-3-deoxy-D-arabino-heptonate = 3-dehydroquinate + phosphate [RHEA:21968]
  Cofactors: Co(2+), Zn(2+), NAD(+)
  Location: Cytoplasm
  Function: Catalyzes the conversion of 3-deoxy-D-arabino-heptulosonate 7-phosphate (DAHP) to dehydroquinate (DHQ).
  Evidence for the pathway: by sequence model
Step 3 of 7: 3-dehydroquinate dehydratase, gene aroD (SBO_1438), UniProt Q321F0, EC 4.2.1.10
  3-dehydroquinate = 3-dehydroshikimate + H2O [RHEA:21096]
  Evidence for the pathway: by sequence model
Step 4 of 7: Shikimate dehydrogenase (NADP(+)), gene aroE (SBO_3275), UniProt Q31VZ5, EC 1.1.1.25
  shikimate + NADP(+) = 3-dehydroshikimate + NADPH + H(+) [RHEA:17737]
  Function: Involved in the biosynthesis of the chorismate, which leads to the biosynthesis of aromatic amino acids. Catalyzes the reversible NADPH linked reduction of 3-dehydroshikimate (DHSA) to yield shikimate (SA).
  Evidence for the pathway: by sequence model
Step 4 of 7: Quinate/shikimate dehydrogenase, gene ydiB (SBO_1439), UniProt P0C2L9, EC 1.1.1.282
  L-quinate + NAD(+) = 3-dehydroquinate + NADH + H(+) [RHEA:22364]
  L-quinate + NADP(+) = 3-dehydroquinate + NADPH + H(+) [RHEA:18425]
  shikimate + NADP(+) = 3-dehydroshikimate + NADPH + H(+) [RHEA:17737]
  shikimate + NAD(+) = 3-dehydroshikimate + NADH + H(+) [RHEA:17741]
  Function: The actual biological function of YdiB remains unclear, nor is it known whether 3-dehydroshikimate or quinate represents the natural substrate. Catalyzes the reversible NAD-dependent reduction of both 3-dehydroshikimate (DHSA) and 3-dehydroquinate to yield shikimate (SA) and quinate, respectively. It can use both NAD or NADP for catalysis, however it has higher catalytic efficiency with NAD.
  Evidence for the pathway: by sequence model
Step 5 of 7: Shikimate kinase 1, gene aroK (SBO_3377), UniProt Q31VP4, EC 2.7.1.71
  shikimate + ATP = 3-phosphoshikimate + ADP + H(+) [RHEA:13121]
  Cofactors: Mg(2+)
  Location: Cytoplasm
  Evidence for the pathway: by sequence model
Step 5 of 7: Shikimate kinase 2, gene aroL (SBO_0283), UniProt Q325L0, EC 2.7.1.71
  shikimate + ATP = 3-phosphoshikimate + ADP + H(+) [RHEA:13121]
  Cofactors: Mg(2+)
  Location: Cytoplasm
  Evidence for the pathway: by sequence model
Step 6 of 7: 3-phosphoshikimate 1-carboxyvinyltransferase, gene aroA (SBO_2194), UniProt Q31YU3, EC 2.5.1.19
  3-phosphoshikimate + phosphoenolpyruvate => 5-O-(1-carboxyvinyl)-3-phosphoshikimate + phosphate [RHEA:21256]
  Location: Cytoplasm
  Evidence for the pathway: by sequence model
Step 7 of 7: Chorismate synthase, gene aroC (SBO_2366), UniProt Q31YC9, EC 4.2.3.5
  5-O-(1-carboxyvinyl)-3-phosphoshikimate = chorismate + phosphate [RHEA:21020]
  Cofactors: FMNH2
  Function: Catalyzes the anti-1,4-elimination of the C-3 phosphate and the C-6 proR hydrogen from 5-enolpyruvylshikimate-3-phosphate (EPSP) to yield chorismate, which is the branch point compound that serves as the starting substrate for the three terminal pathways of aromatic amino acid biosynthesis. This reaction introduces a second double bond into the aromatic ring system.
  Evidence for the pathway: by sequence model

Pathway: chorismate biosynthesis (metabolic intermediate biosynthesis) in Shigella boydii serotype 4 (strain Sb227).
